Metabolic engineering of Escherichia coli BW25113 for the production of 5-Aminolevulinic Acid based on CRISPR/Cas9 mediated gene knockout and metabolic pathway modification
Metabolic engineering of Escherichia coli BW25113 for the production of 5-Aminolevulinic Acid based on CRISPR/Cas9 mediated gene knockout and metabolic pathway modification. Changchuan Ye, et al. J Biol Eng. 2022;16:26. PMC9563957, F1

The biosynthetic pathways of ALA in E. coli and the strategies for constructing the ALA producing strain. The shaded boxes indicate the genes that were knocked out. Red arrows indicate increased flux or activity by directly over-expressing the corresponding genes. Blue arrows indicate decreased flux or activity by knocking out the corresponding genes. Dotted boxes represent the corresponding metabolic pathways
